Triacylglycerol (16:0/18:1(11Z)/18:0) (cpd30564) in ModelSEED biochemistry

Formed in:
- octadecanoyl-CoA + 1,2-Diacyl-sn-glycerol (1-hexadecanoyl,2-(11Z)-octadecenoyl, 16:0/18:1(11Z)) <=> CoA + Triacylglycerol (16:0/18:1(11Z)/18:0) (rxn34800)
Consumed in:
- H2O + Triacylglycerol (16:0/18:1(11Z)/18:0) <=> H+ + ocdca + 1,2-Diacyl-sn-glycerol (1-hexadecanoyl,2-(11Z)-octadecenoyl, 16:0/18:1(11Z)) (rxn35094)